Reaction: Malonyl-CoA + Pantetheine <-> Coenzyme A + Malonylpantetheine (SABIO-RK)
MetaNetX Reaction: MNXR129691

Rattus norvegicus: [acyl-carrier-protein] S-malonyltransferase (EC 2.3.1.39), Fasn (P12785). Source: On the mechanism and control of the malonyl-CoA-dependent chain elongation of fatty acids. The malonyl-transfer reaction (PMID 4452359).
  Malonyl-CoA + Pantetheine => Malonylpantetheine + Coenzyme A; tissue liver; pH 7.7, 30 °C; Km(Malonyl-CoA) 2.2e-05 M, concentration(Malonyl-CoA) 0.0001 M, concentration(Pantetheine) 0.001 M, Km(Pantetheine) 0.00069 M
  Pantetheine + Malonyl-CoA => Malonylpantetheine + Coenzyme A; tissue liver; rate law Competitive product inhibition; pH 7.7, 30 °C; concentration(Pantetheine) 0.001 M, concentration(Malonyl-CoA) 1e-05 to 0.0001 M, Ki(Malonylpantetheine) 0.00104 M, concentration(Malonylpantetheine) 0 to 0.002 M
  Pantetheine + Malonyl-CoA => Coenzyme A + Malonylpantetheine; tissue liver; rate law Competitive product inhibition; pH 7.7, 30 °C; concentration(Malonyl-CoA) 0.0001 M, concentration(Pantetheine) 0.0001 to 0.001 M, Ki(Coenzyme A) 2e-05 M, concentration(Coenzyme A) 0 to 0.000183 M
  Malonyl-CoA + Pantetheine => Coenzyme A + Malonylpantetheine; tissue liver; inhibited by Octanoyl-CoA; rate law Competitive inhibition; pH 7.7, 30 °C; concentration(Octanoyl-CoA) 0 to 9.2e-05 M, concentration(Malonyl-CoA) 1e-05 to 0.0001 M, concentration(Pantetheine) 0.001 M, Ki(Octanoyl-CoA) 7.5e-06 M
  Pantetheine + Malonyl-CoA => Malonylpantetheine + Coenzyme A; tissue liver; inhibited by trans-Oct-2-enoyl-CoA; rate law Competitive inhibition; pH 7.7, 30 °C; concentration(Pantetheine) 0.001 M, concentration(trans-Oct-2-enoyl-CoA) 0 to 9.6e-05 M, Ki(trans-Oct-2-enoyl-CoA) 2e-05 M, concentration(Malonyl-CoA) 1e-05 to 0.0001 M
  Malonyl-CoA + Pantetheine => Malonylpantetheine + Coenzyme A; tissue liver; inhibited by 3-Oxooctanoyl-CoA; rate law Competitive inhibition; pH 7.7, 30 °C; concentration(3-Oxooctanoyl-CoA) 0 to 2.2e-05 M, concentration(Pantetheine) 0.001 M, concentration(Malonyl-CoA) 1e-05 to 0.0001 M, Ki(3-Oxooctanoyl-CoA) 2.5e-06 M